# isatin sulfonamide 34 [PMID: 11384246]
Type: synthetic organic

Targets:
Caspase 7 [CASP7] (inhibitor, inhibition; pKi 8.2; human; PMID 11384246)
Caspase 9 [CASP9] (inhibitor, inhibition; pKi 6.9; human; PMID 11384246)